# CD36 (Platelet glycoprotein 4, P16671), Homo sapiens

Lipid metabolism enzyme curated in SwissLipids (SLP:000001098). Curated reactions: 6.

1. butyrate => butyrate (RHEA:45249)
2. (9Z)-octadecenoate => (9Z)-octadecenoate (RHEA:33656)
3. (9Z,12Z)-octadecadienoate => (9Z,12Z)-octadecadienoate (RHEA:45265)
4. tetradecanoate => tetradecanoate (RHEA:45253)
5. hexadecanoate => hexadecanoate (RHEA:45257)
6. tetracosanoate => tetracosanoate (RHEA:45261)